Transcription factor: HOXD4 (homeobox D4)
Organism: Homo sapiens
Source: CollecTRI
Content: signed transcription factor to target gene interactions collected from curated and text-mined resources

Activated targets (1):
- HOXD9 (homeobox D9): GOA; PMID 1756725

Targets with no sign in the literature, counted as activated by default (5):
- HOXD4 (homeobox D4): ExTRI; PMID 16757478, 19232136
- ME3 (malic enzyme 3): ExTRI; PMID 19232136
- TTF1 (transcription termination factor 1): ExTRI; PMID 7913891
- KRT27 (keratin 27): ExTRI; PMID 19232136
- FGFR1 (fibroblast growth factor receptor 1): ExTRI; PMID 19232136
